Pathway figure: Impacts of MicroRNAs Induced by the Gut Microbiome on Regulating the Development of Colorectal Cancer
Paper: Impacts of MicroRNAs Induced by the Gut Microbiome on Regulating the Development of Colorectal Cancer. Juan Xing, et al. Front Cell Infect Microbiol. 2022;12:804689. PMC9047021, F4
Text mining of the figure suggests these Homo sapiens genes: RHEB, MTOR, SOD2, DGCR8, PHF5A, KAT2A

Caption: ETBF induces tumor growth by downregulating miR-155-5p, miR-200a-3p, and miR-149-3p. BFAL1 was upregulated in ETBF-infected CRC cells and subsequently decreased the levels of miR-155-5p and miR-200a-3p, which attenuated their suppressive function on target RHEB mRNA expression. The downregulated RHEB consequently activates the RHEB/mTOR pathway, thereby mediating ETBF-induced tumor growth. miR-149-3p is also significantly downregulated in ETBF-infected CRC cells. Regulation of miR-149-3p was attributed to METTL14-dependent m6A modification via modifying pri-miRNA splicing. In ETBF-infected CRC cells, METTL14 was downregulated so that the level of miR-149-3p was reduced, which further upregulated target PHF5A. The overexpression of PHF5A upregulated the target mRNA level of KAT2A in CRC cells, which can upregulate SOD2 via directly binding to the promoter region of SOD2. More importantly, the overexpression of SOD2 is relevant to poor clinical outcomes in gastric cancer, and SOD2 may promote intestinal inflammation and tumorigenesis.
